Enzyme: oxaloacetate tautomerase
EC 5.3.2.2
Class: Isomerases > Intramolecular oxidoreductases > Interconverting keto- and enol-groups
Systematic name: oxaloacetate keto---enol-isomerase
Also called: oxalacetic keto-enol isomerase

## Reaction
  keto-oxaloacetate = enol-oxaloacetate

## Reactions in KEGG
  Oxaloacetate <=> 2-Hydroxyethylenedicarboxylate (R00363)

## Substrates
  keto-oxaloacetate

## Products
  enol-oxaloacetate

## Orthologs
  oxaloacetate tautomerase (FAHD2, ycgM, K29029): human 124900512, FAHD2B, FAHD2A; E. coli ycgM

## History
  EC 5.3.2.2 created 1972

## References
  Annett RG and Kosicki GW. Oxalacetate keto-enol tautomerase. Purification and characterization. J Biol Chem 244:2059-67 (1969) PMID:5781999
